MNXR167100: reaction in the MetaNetX namespace

Reaction: hexadecanoyl-CoA (MNXM1106160) + 1-(9Z-octadecenoyl)-sn-glycero-3-phospho-(1'-sn-glycerol) (MNXM739930) = CoA (MNXM727276) + 1-(9Z-octadecenoyl)-2-hexadecanoyl-sn-glycero-3-phospho-(1'-sn-glycerol) (MNXM73875)
Mass and charge balanced.

The same reaction in each source database:
- Rhea 35863: 1-(9Z-octadecenoyl)-sn-glycero-3-phospho-(1'-sn-glycerol) + hexadecanoyl-CoA = 1-(9Z-octadecenoyl)-2-hexadecanoyl-sn-glycero-3-phospho-(1'-sn-glycerol) + CoA
